# Threonine/serine transporter tdcC (tdcC, ECDH10B_3290, UniProt B1XGT1); also called H(+)/threonine-serine symporter

Organism: Escherichia coli K-12 MG1655
Location: Cell inner membrane; Multi-pass membrane protein
General function: Involved in transporter activity
Specific function: Involved in the import of threonine and serine into the cell, with the concomitant import of a proton (symport system)

## Reactions
L-Threonine + Adenosine triphosphate + Hydrogen ion + tRNA(Thr) => Pyrophosphate + Adenosine monophosphate + L-Threonyl-tRNA(Thr)

## Metabolites
Adenosine monophosphate; Adenosine triphosphate; Hydrogen ion; L-Serine; L-Threonine

## Gene Ontology
Component: cell part; integral to membrane; intrinsic to membrane; membrane part
Function: transporter activity
Process: establishment of localization; transport

## References
PMID 18245285